Illustrates the dual Stimulatory and Inhibitory mechanisms by which Torque Teno Virus (TTV) infection interacts with Host Defenses
Lung Microbiome Diversity, Infection Dynamics, and Microbe‐Mediated Cross‐Protection. Sana Arooj, et al. Microbiologyopen. 2026 Jun;15(3). PMC13291210, F4

Illustrates the dual Stimulatory and Inhibitory mechanisms by which Torque Teno Virus (TTV) infection interacts with Host Defenses. The Stimulatory pathway includes the activation of TLR9 and PAMP recognition, leading to inflammasome activation, while the Inhibitory pathway involves suppression of immune cells (e.g., NF‐kB, T and B cells) and injury to ciliated cells, ultimately suppressing the host's ability to mount a defense

Text mining of the figure suggests these Homo sapiens genes: TLR9, IL6, NLRP3, CD4, TBP
